Type: protein
Organism: Homo sapiens

Targets:
1. [this protein] up-regulates the activity of F10 by binding; acting in Factor FVIIa:TF. PMID 29880919
2. [this protein] up-regulates the activity of F9 by binding; acting in Factor FVIIa:TF. PMID 29880919
3. [this protein] is a component of Factor FVIIa:TF (complex). PMID 32665005

Regulator: F7
Identifier: P08709
Protein name: Coagulation factor VII